N-(1,2,3,5,6,7-hexahydro-S-indacen-4-ylcarbamoyl)-4-(2-hydroxy-2-propanyl)-2-furansulfonamide
Sus scrofa, Comparative Toxicogenomics Database, MeSH C000597426

Interactions in context:
- N-(1,2,3,5,6,7-hexahydro-S-indacen-4-ylcarbamoyl)-4-(2-hydroxy-2-propanyl)-2-furansulfonamide inhibits the reaction [[fumonisin B1 co-treated with deoxynivalenol] results in increased expression of CASP1 mRNA] (PMID 36309173)
- N-(1,2,3,5,6,7-hexahydro-S-indacen-4-ylcarbamoyl)-4-(2-hydroxy-2-propanyl)-2-furansulfonamide inhibits the reaction [[fumonisin B1 co-treated with deoxynivalenol] results in increased expression of CASP1 protein] (PMID 36309173)
- [N-(1,2,3,5,6,7-hexahydro-S-indacen-4-ylcarbamoyl)-4-(2-hydroxy-2-propanyl)-2-furansulfonamide co-treated with theanine] inhibits the reaction [Lipopolysaccharides results in decreased expression of CLDN1 mRNA] (PMID 37271275)
- N-(1,2,3,5,6,7-hexahydro-S-indacen-4-ylcarbamoyl)-4-(2-hydroxy-2-propanyl)-2-furansulfonamide inhibits the reaction [Lipopolysaccharides results in decreased expression of CLDN1 mRNA] (PMID 37271275)
- N-(1,2,3,5,6,7-hexahydro-S-indacen-4-ylcarbamoyl)-4-(2-hydroxy-2-propanyl)-2-furansulfonamide inhibits the reaction [[fumonisin B1 co-treated with deoxynivalenol] results in increased expression of GSDMD mRNA] (PMID 36309173)
- N-(1,2,3,5,6,7-hexahydro-S-indacen-4-ylcarbamoyl)-4-(2-hydroxy-2-propanyl)-2-furansulfonamide inhibits the reaction [[fumonisin B1 co-treated with deoxynivalenol] results in increased expression of GSDMD protein] (PMID 36309173)
- N-(1,2,3,5,6,7-hexahydro-S-indacen-4-ylcarbamoyl)-4-(2-hydroxy-2-propanyl)-2-furansulfonamide inhibits the reaction [[fumonisin B1 co-treated with deoxynivalenol] results in increased expression of IL18 mRNA] (PMID 36309173)
- N-(1,2,3,5,6,7-hexahydro-S-indacen-4-ylcarbamoyl)-4-(2-hydroxy-2-propanyl)-2-furansulfonamide inhibits the reaction [[fumonisin B1 co-treated with deoxynivalenol] results in increased expression of IL18 protein] (PMID 36309173)
- [N-(1,2,3,5,6,7-hexahydro-S-indacen-4-ylcarbamoyl)-4-(2-hydroxy-2-propanyl)-2-furansulfonamide co-treated with theanine] inhibits the reaction [Lipopolysaccharides results in increased expression of IL1B mRNA] (PMID 37271275)
- N-(1,2,3,5,6,7-hexahydro-S-indacen-4-ylcarbamoyl)-4-(2-hydroxy-2-propanyl)-2-furansulfonamide inhibits the reaction [[fumonisin B1 co-treated with deoxynivalenol] results in increased expression of IL1B mRNA] (PMID 36309173)
- N-(1,2,3,5,6,7-hexahydro-S-indacen-4-ylcarbamoyl)-4-(2-hydroxy-2-propanyl)-2-furansulfonamide inhibits the reaction [[fumonisin B1 co-treated with deoxynivalenol] results in increased expression of IL1B protein] (PMID 36309173)
- N-(1,2,3,5,6,7-hexahydro-S-indacen-4-ylcarbamoyl)-4-(2-hydroxy-2-propanyl)-2-furansulfonamide inhibits the reaction [Lipopolysaccharides results in increased expression of IL1B mRNA] (PMID 37271275)
- [N-(1,2,3,5,6,7-hexahydro-S-indacen-4-ylcarbamoyl)-4-(2-hydroxy-2-propanyl)-2-furansulfonamide co-treated with theanine] inhibits the reaction [Lipopolysaccharides results in increased expression of NLRP3 mRNA] (PMID 37271275)
- N-(1,2,3,5,6,7-hexahydro-S-indacen-4-ylcarbamoyl)-4-(2-hydroxy-2-propanyl)-2-furansulfonamide inhibits the reaction [Lipopolysaccharides results in increased expression of NLRP3 mRNA] (PMID 37271275)
- [N-(1,2,3,5,6,7-hexahydro-S-indacen-4-ylcarbamoyl)-4-(2-hydroxy-2-propanyl)-2-furansulfonamide co-treated with theanine] inhibits the reaction [Lipopolysaccharides results in decreased expression of OCLN mRNA] (PMID 37271275)
- N-(1,2,3,5,6,7-hexahydro-S-indacen-4-ylcarbamoyl)-4-(2-hydroxy-2-propanyl)-2-furansulfonamide inhibits the reaction [Lipopolysaccharides results in decreased expression of OCLN mRNA] (PMID 37271275)

Effects on cell and tissue processes:
- [N-(1,2,3,5,6,7-hexahydro-S-indacen-4-ylcarbamoyl)-4-(2-hydroxy-2-propanyl)-2-furansulfonamide co-treated with theanine] inhibits the reaction [Lipopolysaccharides results in increased lactate dehydrogenase activity], in Jejunum, Enterocytes, Cell Line, Extracellular Fluid (PMID 37271275)
- N-(1,2,3,5,6,7-hexahydro-S-indacen-4-ylcarbamoyl)-4-(2-hydroxy-2-propanyl)-2-furansulfonamide inhibits the reaction [Lipopolysaccharides results in increased lactate dehydrogenase activity], in Jejunum, Enterocytes, Cell Line, Extracellular Fluid (PMID 37271275)
